Reaction: diphosphate + Pantoylethylamine + AMP = ATP + (R)-pantoate + ethylamine
Not balanced or not checked.
Compounds:
- diphosphate (MNXM11; chebi:33019), HO7P2, charge -3, SMILES [H]OP(=O)([O-])OP(=O)([O-])[O-]
- Pantoylethylamine (MNXM168831; sabiorkM:22848)
- AMP (MNXM728294; chebi:456215), C10H12N5O7P, charge -2, SMILES NC1=NC=NC2=C1N=CN2[C@@H]1O[C@H](COP(=O)([O-])[O-])[C@@H](O)[C@H]1O
- ATP (MNXM3; chebi:30616), C10H12N5O13P3, charge -4, SMILES NC1=NC=NC2=C1N=CN2[C@@H]1O[C@H](COP(=O)([O-])OP(=O)([O-])OP(=O)([O-])[O-])[C@@H](O)[C@H]1O
- (R)-pantoate (MNXM593; chebi:15980), C6H11O4, charge -1, SMILES CC(C)(CO)[C@@H](O)C(=O)[O-]
- ethylamine (MNXM924; chebi:566789), C2H8N, charge 1, SMILES CC[NH3+]

The same reaction in each source database:
- SABIO-RK: ATP + Ethylamine + (R)-Pantoate = Diphosphate + AMP + Pantoylethylamine

Names: pantoate--beta-alanine ligase (AMP-forming)
EC numbers: 6.3.2.1 (pantoate--beta-alanine ligase (AMP-forming))
Source identifiers: SABIO-RK 7770
MetaNetX MNXR133460
